Text mining of the figure suggests these Homo sapiens genes: RNF19A, TMF1, USP8, ADCY10

Caption: Schematic diagram of the transport pathways during acrosome formation. The major membranous organelles and intracellular transport pathways are indicated, with the anterograde biosynthetic pathway in green, the endocytic retrograde pathway in black and the trans-Golgi network (TGN)-to-multivesicular body (MVB) pathway in red. The reported ubiquitinating and deubiquitinating enzymes involved in these transport pathways are indicated.
Paper: Ubiquitination Regulates the Morphogenesis and Function of Sperm Organelles. Nobuhiro Nakamura. Cells. 2013 Dec;2(4):732-750. PMC3972651, F2
Pathway figure: Schematic diagram of the transport pathways during acrosome formation
